Reaction: CMP + Dianteisopentadecanoylphosphatidylglycerophosphate = sn-glycerol 3-phosphate + CDP-1,2-dianteisopentadecanoylglycerol
Not balanced or not checked.
Compounds:
- CMP (MNXM1103302; chebi:60377), C9H12N3O8P, charge -2, SMILES NC1=NC(=O)N([C@@H]2O[C@H](COP(=O)([O-])[O-])[C@@H](O)[C@H]2O)C=C1
- Dianteisopentadecanoylphosphatidylglycerophosphate (MNXM11360; seedM:cpd15720)
- sn-glycerol 3-phosphate (MNXM66; chebi:57597), C3H7O6P, charge -2, SMILES O=P([O-])([O-])OC[C@H](O)CO
- CDP-1,2-dianteisopentadecanoylglycerol (MNXM8378; seedM:cpd15687)

The same reaction in each source database:
- ModelSEED: Glycerol-3-phosphate + CDP-1,2-dianteisopentadecanoylglycerol = CMP + Dianteisopentadecanoylphosphatidylglycerophosphate

Names: anteisopentadecanoyl-CDPdiacylglycerol:sn-glycerol-3-phosphate 3-phosphatidyltransferase; CDP-diacylglycerol--glycerol-3-phosphate 1-phosphatidyltransferase
EC numbers: 2.7.8.5 (CDP-diacylglycerol--glycerol-3-phosphate 1-phosphatidyltransferase)
Source identifiers: ModelSEED rxn10263
MetaNetX MNXR136259
